Dectin-2 family

Organism: Homo sapiens
Source: Reactome R-HSA-5621480

Dendritic cell-associated C-type lectin-2 (Dectin-2) family of C-type lectin receptors (CLRs) includes Dectin-2 (CLEC6A), blood dendritic antigen 2 (BDCA2/CLEC4C), macrophage C-type lectin (MCL/CLEC4D), Dendritic cell immunoreceptor (DCIR/CLEC4A) and macrophage inducible C-type lectin (Mincle/CLEC4E). These receptors possesses a single extracellular conserved C-type lectin domain (CTLD) with a short cytoplasmic tail that induces intracellular signalling indirectly by binding with the FCERG (High affinity immunoglobulin epsilon receptor subunit gamma) except for DCIR that has a longer cytoplasmic tail with an integral inhibitory signalling motif (Graham & Brown. 2009, Kerschera et al. 2013). CLEC6A (Dectin-2) binds to high mannose containing pathogen-associated molecular patterns (PAMPs) expressed by fungal hyphae, and CLEC4E (mincle) binds to alpha-mannaosyl PAMPs on fungal, mycobacterial and necrotic cell ligands. Both signaling pathways lead to Toll-like receptor (TLR)-independent production of cytokines such as tumor necrosis factor (TNF) and interleukin 6 (IL6). Similarities with Dectin-1 (CLC7A) signaling pathway suggests that both these CLRs couple SYK activation to NF-kB activation using a complex involving CARD9, BCL10 and MALT1 (Geijtenbeek & Gringhuis 2009).
PMID: 19665392, 23606632, 19521399

Part of: C-type lectin receptors (CLRs)

Steps, following the curated links (steps without a link are placed after those that make their inputs):

Step 1. CLEC6A binds alpha-mannan in fungal cell walls
Equation: mannan + CLEC6A:FCER1G dimer -> CLEC6A:FCER1G dimer:alpha-mannan
Location: plasma membrane
CLEC6A (C-type lectin domain family 6 member A/Dectin-2 (Dendritic cell-associated C-type lectin 2)) a C-type lectin expressed by dendritic cells (DCs) and activated macrophages has been shown to bind structures with high mannose content (McGreal et al. 2006). It is reported to recognise a variety of pathogens including Candida albicans, Saccharomyces cerevisiae, Mycobacterium tuberculosis, Paracoccidioides brasiliensis, Histoplasma capsulatum, Aspergillus fumigatus, non-encapsulated Cryptococcus neoformans, Microsporum audouinii, Trichophyton rubrum, Schistosoma mansoni and house dust mite allergens (Sato et al. 2006, Gorjestani et al. 2011, Ritter et al. 2010, McGreal et al. 2006, Kerscher et al. 2013).
Like other members of the Dectin-2 family, cytoplasmic region of CLEC6A has no obvious signalling motif and it associates with transmembrane adapter FCERG (High affinity immunoglobulin epsilon receptor subunit gamma) to transduce a CLEC6A/Dectin-2 signalling.
Where:
  CLEC6A:FCER1G dimer = complex of CLEC6A, FCERIG dimer
  FCERIG dimer = complex of 2 FCER1G
  CLEC6A:FCER1G dimer:alpha-mannan = complex of mannan, CLEC6A:FCER1G dimer
PMID: 17050534, 16423983, 23606632, 21059925, 22041900
Followed by: step 3

Step 2. CLEC4E binds alpha-mannan and trehalose-6-6'-dimycolate
Equation: TDM,alpha-mannan + CLEC4E:FCER1G dimer -> CLEC4E:FCER1G dimer:TDM,alpha-mannan
Location: plasma membrane
CLEC4E (also called Mincle or CLECSF9) is a C-type lectin receptor (CLR) expressed in activated macrophages and dendritic cells (DCs) in response to several inflammatory stimuli, including LPS, TNF, IL6, IFN-gamma and cellular stresses (Matsumoto et al. 1999). Like the other activating receptors in the Dectin-2 family, CLEC4E is coupled with the FCERG (High affinity immunoglobulin epsilon receptor subunit gamma) to transduce intracellular signalling (Yamasaki et al. 2008). CLEC4E possesses a typical carbohydrate recognition domain (CRD) containing an EPN (Glu-Pro-Asn) motif which is capable of recognising several types of carbohydrates, particularly those containing alpha-mannose. CLEC4E can recognise fungal (Candida albicans and Malassezia), mycobacterial (trehalose-6,6?-dimycolate (TDM)) and necrotic cell ligands implicating this receptor in anti-microbial immunity and homeostasis (Schoenen et al. 2010, Yamasaki et al. 2009, Graham & Brown. 2009).
Where:
  TDM,alpha-mannan = any of TDM, mannan
  TDM = trehalose 6,6'-dimycolate
  CLEC4E:FCER1G dimer = complex of FCERIG dimer, CLEC4E
  CLEC4E:FCER1G dimer:TDM,alpha-mannan = complex of TDM,alpha-mannan, CLEC4E:FCER1G dimer
PMID: 18490740, 20164423, 19665392, 18776906, 10528209, 19171887
Followed by: step 3

Step 3. LYN and FYN phosphorylate FCER1G in CLEC6A:FCERG and CLEC4E:FCERG
Equation: pathogens:CLEC6A,CLEC4E:FCER1G dimer [plasma membrane] + 2 ATP [cytosol] -> pathogens:CLEC6A,CLEC4E:p-Y65,Y76-FCER1G dimer [plasma membrane] + 2 ADP [cytosol]
Catalysed by: FYN, LYN [cytosol], protein tyrosine kinase activity (EC 2.7.10.2)
Ligation of CLEC6A (C-type lectin domain family 6 member A/Dectin-2) and CLEC4E (Mincle) with their appropriate ligands trigger the tyrosine phosphorylation of the immune receptor tyrosine-based activation motif (ITAM) in the cytoplasmic tail of FCER1G chain. Tyrosine Y65 and Y76 in the ITAM are phosphorylated and this phosphorylation is mediated by Src kinases Lyn and Fyn (Sato et al. 2006, Yamasaki et al. 2008, Quek et al. 1998).
Where:
  pathogens:CLEC6A,CLEC4E:FCER1G dimer = any of CLEC4E:FCER1G dimer:TDM,alpha-mannan, CLEC6A:FCER1G dimer:alpha-mannan
  pathogens:CLEC6A,CLEC4E:p-Y65,Y76-FCER1G dimer = any of CLEC4E:p-Y65,Y76-FCER1G dimer:TDM,alpha-mannan, CLEC6A:p-Y65,Y76-FCER1G dimer:alpha-mannan
  CLEC4E:p-Y65,Y76-FCER1G dimer:TDM,alpha-mannan = complex of TDM,alpha-mannan, CLEC4E:p-Y65,Y76-FCER1G dimer
  CLEC4E:p-Y65,Y76-FCER1G dimer = complex of p-Y65,Y76-FCER1G dimer, CLEC4E
  p-Y65,Y76-FCER1G dimer = complex of 2 p-Y65,Y76-FCER1G
  p-Y65,Y76-FCER1G: with O4'-phospho-L-tyrosine at 65, O4'-phospho-L-tyrosine at 76
  CLEC6A:p-Y65,Y76-FCER1G dimer:alpha-mannan = complex of mannan, CLEC6A:p-Y65,Y76-FCER1G dimer
  CLEC6A:p-Y65,Y76-FCER1G dimer = complex of CLEC6A, p-Y65,Y76-FCER1G dimer
  FYN, LYN = any of Fyn, LYN
PMID: 17050534, 18776906, 11110698
Followed by: step 4

Step 4. SYK binds to p-Y65,Y76-FCER1G
Equation: pathogens:CLEC6A,CLEC4E:p-Y65,Y76-FCER1G dimer [plasma membrane] + SYK [cytosol] -> pathogens:CLEC6A,CLEC4E:p-Y65,Y76-FCER1G dimer:SYK [plasma membrane]
SYK is a cytoplasmic tyrosine kinase related to ZAP70 that is expressed in all hematopoietic cells and coimmunoprecipitates with the gamma chain associated with FCGRIIIA in macrophages and with FCERI in mast cells. Tyrosine phosphorylation of the FCER1G ITAM recruits SYK and initiates a signaling cascade, leading to the activation of transcription factors such as NF-kB via CARD9-BCL10-MALT1 (Kerscher et al. 2013).
Where:
  pathogens:CLEC6A,CLEC4E:p-Y65,Y76-FCER1G dimer:SYK = complex of pathogens:CLEC6A,CLEC4E:p-Y65,Y76-FCER1G dimer, SYK
PMID: 17050534, 18776906, 23606632
Followed by: step 5

Step 5. SYK autophosphorylates
Equation: pathogens:CLEC6A,CLEC4E:p-Y65,Y76-FCER1G dimer:SYK [plasma membrane] + 6 ATP [cytosol] -> pathogens:CLEC6A,CLEC4E:p-Y65,Y76-FCER1G dimer:p-6Y-SYK [plasma membrane] + 6 ADP [cytosol]
Catalysed by: pathogens:CLEC6A,CLEC4E:p-Y65,Y76-FCER1G dimer:SYK [plasma membrane], protein tyrosine kinase activity (active unit: p-6Y-SYK) (EC 2.7.10.2)
SYK can autophosphorylate and autophosphorylation increases its activity. It is more readily activated by autophosphorylation although it is rapidly activated by Src family kinases. SYK has multiple sites of phosphorylation which both regulate its activity and serve as docking sites for other proteins (Sada et al. 2001). Some of these sites include Y131 of interdomain A, Y323, Y348, and Y352 of interdomain B, and Y525 and Y526 within the activation loop of the kinase domain and Y630 in the C-terminus (Zhang et al. 2002, Lupher et al. 1998, Furlong et al. 1997).
Where:
  pathogens:CLEC6A,CLEC4E:p-Y65,Y76-FCER1G dimer:p-6Y-SYK = complex of pathogens:CLEC6A,CLEC4E:p-Y65,Y76-FCER1G dimer, p-6Y-SYK
  p-6Y-SYK: with O4'-phospho-L-tyrosine at 348, O4'-phospho-L-tyrosine at 352, O4'-phospho-L-tyrosine at 525, O4'-phospho-L-tyrosine at 526, O4'-phospho-L-tyrosine at 131, O4'-phospho-L-tyrosine at 323
PMID: 9857068, 9042338, 12417718, 11481033, 18818202
Followed by: step 6

Step 6. PLCG1 binds p-6Y-SYK:p-Y65,Y76-FCER1G
Equation: pathogens:CLEC6A,CLEC4E:p-Y65,Y76-FCER1G dimer:p-6Y-SYK [plasma membrane] + PLCG2 [cytosol] -> pathogens:CLEC6A,CLEC4E:p-Y65,Y76-FCER1G dimer:p-6Y-SYK:PLCG2 [plasma membrane]
Phospholipase C-gamma (PLCG) binds to phosphorylated Tyr-348 (Tyr-342 in mouse) and Tyr-352 (Tyr-346 in mouse) in SYK with its C-terminal SH2 domain (Law et al. 1996). PLCG2 functions downstream of CLEC6A/Dectin-2 and triggers cytokine production in response to the infection by Candida albicans. PLCG2 deficiency results in the defective production of NF-kB and significantly reduced production of reactive oxygen species (ROS) following infection (Gorjestani et al. 2011).
Where:
  pathogens:CLEC6A,CLEC4E:p-Y65,Y76-FCER1G dimer:p-6Y-SYK:PLCG2 = complex of pathogens:CLEC6A,CLEC4E:p-Y65,Y76-FCER1G dimer:p-6Y-SYK, PLCG2
PMID: 22041900, 8657103
Followed by: step 7

Step 7. SYK phosphorylates PLCG2 in p-6Y-SYK:p-Y65,Y76-FCER1G:PLCG2
Equation: pathogens:CLEC6A,CLEC4E:p-Y65,Y76-FCER1G dimer:p-6Y-SYK:PLCG2 [plasma membrane] + 2 ATP [cytosol] -> 2 ADP [cytosol] + pathogens:CLEC6A,CLEC4E:p-Y65,Y76-FCER1G dimer:p-6Y-SYK:p-Y753,Y759-PLCG2 [plasma membrane]
Catalysed by: pathogens:CLEC6A,CLEC4E:p-Y65,Y76-FCER1G dimer:p-6Y-SYK:PLCG2 [plasma membrane], protein tyrosine kinase activity (active unit: p-6Y-SYK) (EC 2.7.10.2)
Activation of SYK triggers multiple cascades, which induces NF-kB activation through a CARD9-dependent pathway. Phospholipase C-gamma 2 (PLCG2) is one of the key signaling components of the CLEC4E (Mincle)/CLEC6A (Dectin-2) pathway that connects SYK activation to CARD9 recruitment. PLCG2 is activated upon CLEC4E (Mincle)/CLEC6A (Dectin-2) engagement and triggers an intracellular Ca2+ flux. SYK and Src family kinases are upstream of PLCG2. SYK phosphorylates PLCG2 on Y753 and Y759, enhancing the activity of PLCG2 (Gorjestani et al. 2011, Suzuki-Inoue et al. 2004).
Where:
  pathogens:CLEC6A,CLEC4E:p-Y65,Y76-FCER1G dimer:p-6Y-SYK:p-Y753,Y759-PLCG2 = complex of pathogens:CLEC6A,CLEC4E:p-Y65,Y76-FCER1G dimer:p-6Y-SYK, p-Y753,Y759-PLCG2
  p-Y753,Y759-PLCG2: with O4'-phospho-L-tyrosine at 753, O4'-phospho-L-tyrosine at 759
PMID: 14656219, 22041900
Followed by: step 8

Step 8. PLCG2 translocates from cytosol to plasma membrane
Equation: pathogens:CLEC6A,CLEC4E:p-Y65,Y76-FCER1G dimer:p-6Y-SYK:p-Y753,Y759-PLCG2 -> p-Y753,Y759-PLCG2 + pathogens:CLEC6A,CLEC4E:p-Y65,Y76-FCER1G dimer:p-6Y-SYK
Location: plasma membrane
Tyrosine-phosphorylated Phospholipase C-gamma 2 (PLCG2) translocates from the cytosol to the plasma membrane. At the membrane PLCG2 is in close proximity to phosphatidylinositol 4,5-bisphosphate (PIP2) and its other substrates generating the second messengers IP3 and DAG (Rhee 2001). This leads to the activation of CARD9-BCL10-MALT1/NF-kB signaling.
PMID: 8972730, 11606584, 11395409

Step 9. CLEC4D binds mycobacterial trehalose-6,6'-dimycolate (TDM)
Equation: CLEC4D:FCER1G dimer + TDM -> CLEC4D:FCER1G dimer:TDM
Location: plasma membrane
CLEC4D (Macrophage C-type lectin (MCL)) is a member of the C-type lectin that recognises mycobacterial trehalose-6,6'-dimycolate (TDM) or cord factor likely to arise from gene duplication of CLEC4E (also called Minicle). CLEC4D is constitutively expressed on myeloid cells. It couples with FCERG (High affinity immunoglobulin epsilon receptor subunit gamma) and acts as an activating receptor (Miyake et al. 2013).
Where:
  CLEC4D:FCER1G dimer = complex of CLEC4D, FCERIG dimer
  CLEC4D:FCER1G dimer:TDM = complex of CLEC4D:FCER1G dimer, TDM
PMID: 23602766

Step 10. CLEC4A binds HIV and HCV glycoproteins
Equation: HIV gp120,HCV gp E2 [viral envelope] + CLEC4A [plasma membrane] -> CLEC4A:HIV gp120,HCV gpE2 [plasma membrane]
CLEC4A (C-type lectin domain family 4 member A/Dendritic cell immunoreceptor (DCIR)) is expressed by all CD14+ monocytes, CD15+ granulocytes, all dendrite cell (DC) subsets and B cells in peripheral blood. The extracellular domain of CLEC4A has an EPS motif which recognises carbohydrates but the definitive carbohydrate ligands have not been defined. However, it has been identified as an attachment factor for HIV on DCs and hepatitis C virus (HCV) glycoprotein E2 on plasmacytoid dendritic cells (pDCs) (Lambert et al. 2008, Florentin et al. 2012, Kerscher et al. 2013).
Unlike the other Dectin-2 family members, CLEC4A has a long cytoplasmic tail with a classical immunoreceptor tyrosine based inhibitory signalling motif (ITIMs) (Flornes et al. 2004). CLEC4A with its ITIM motif mediates inhibitory signalling through activation of the phosphatases SHP1 and SHP2 (Kanazawa et al 2003, Meyer-Wentrup et al. 2009). Activation of CLEC4A on DCs or pDCs leads to inhibition of TLR8-mediated IL12 and TNF production, and TLR9-induced IFN-alpha production (Lambert et al. 2011, Meyer-Wentrup et al. 2008).
In humans, polymorphisms of CLEC4A have been associated with susceptibility to rheumatoid arthritis (Lorentzen et al. 2007).
Where:
  HIV gp120,HCV gp E2 = any of ENV polyprotein, POLG_HCVJF (Unknown)
  ENV polyprotein = any of ENV
  CLEC4A:HIV gp120,HCV gpE2 = complex of HIV gp120,HCV gp E2, CLEC4A
PMID: 21536857, 18541725, 17665455, 23606632, 18258799, 15368084, 19028959, 23053572, 11841542

Step 11. CLEC4C binds HIV and HCV glycoproteins
Equation: CLEC4C:FCER1G dimer [plasma membrane] + HIV gp120,HCV gp E2 [viral envelope] -> CLEC4C:FCER1G dimer:HIV gp120,HCV gp E2 [plasma membrane]
CLEC4C (C-type lectin domain family 4 member C/Blood dendritic cell antigen 2 (BDCA2)) is a member of the Dectin-2 family expressed exclusively on plasmacytoid dendritic cells (pDCs). CLEC4C is capable of binding certain CD14+ monocytes, monocyte-derived DCs and several tumour cell lines by recognising sugars asialo-galactosyl-oligosaccharides with terminal beta1-4- and beta1-3-galactose residues. CLEC4C has also been shown to bind the HIV-1 envelope glycoprotein gp120 and hepatitis C virus (HCV) glycoprotein E2 (Kerscher et al. 2013, Riboldi et al. 2011, Florentin et al. 2011).
CLEC4C lacks signalling motif in its cytoplasmic tail and associates with transmembrane adapter FCERG (High affinity immunoglobulin epsilon receptor subunit gamma) to induce intracellular signal transduction in a B-cell receptor (BCR)-like fashion employing SYK to regulate the immune functions of pDCs. The FCERG-SYK signalling pathway interferes with TLR9-induced activation of pDC, inhibiting type I IFN secretion (Cao et al. 2007, Dzionek et al. 2001, Rock et al. 2007, Riboldi et al. 2011).
Where:
  CLEC4C:FCER1G dimer = complex of FCERIG dimer, CLEC4C
  CLEC4C:FCER1G dimer:HIV gp120,HCV gp E2 = complex of CLEC4C:FCER1G dimer, HIV gp120,HCV gp E2
PMID: 18022864, 17850179, 23606632, 11748283, 21880719, 23053572

Step 12. CLEC10A binds Tn-MUC1
Equation: CLEC10A + Tn antigens -> CLEC10A:Tn antigens
Location: plasma membrane
Glycoproteins in human tumors often exhibit abnormal glycosylation patters, e.g. certain Lewis structures, TF antigen, Tn antigen and/or their sialylated forms, which creates additional binding sites for glycoreceptors. The C-type lectin domain family 10 member A (CLEC10A/MGL/CD301) is a calcium-type (C-type) lectin glycoreceptor expressed on dendritic cells (DCs) (Suzuki et al. 1996). It recognizes glycoproteins from both altered self and pathogens due to its monosaccharide specificity for galactose (Gal) and N-acetylgalactosamine (GalNAc). CLEC10A specifically binds glycans with terminal GalNAc residues such as Tn antigen (GalNAcalpha-serine/threonine), 6-sulfo-Tn, Lac-di-NAc (Galbeta1,4-GlcNAc) as well as core 5 (GalNAcalpha1-3GalNAcalpha-) and core 6 (GlcNAcbeta1-6GalNAcalpha-) that are expressed in human tumors (Mortezai et al. 2013, van Vliet et al. 2005). CLEC10A on immature human monocyte-derived DCs has been shown to recognize and internalize the three tandem repeat peptides of Mucin-1 carrying Tn (Tn-MUC1) (Denda-Nagai et al. 2010).
Where:
  Tn antigens = any of GalNAc-MUC1(24-1255), GalNAc-MUC12, GalNAc-MUC13, GalNAc-MUC15, GalNAc-MUC16, GalNAc-MUC17, Tn antigen (MUC19), GalNAc-MUC2, GalNAc-MUC20, GalNAc-MUC21, GalNAc-MUC3A, Tn antigen (MUC3B), GalNAc-MUC4, GalNAc-MUC5AC, Tn antigen (MUC5B), Tn antigen (MUC6), GalNAc-MUC7, GalNAc-MUCL1
  GalNAc-MUC1(24-1255): with O-(N-acetylamino)galactosyl-L-serine
  GalNAc-MUC12: with O-(N-acetylamino)galactosyl-L-serine
  GalNAc-MUC13: with O-(N-acetylamino)galactosyl-L-serine
  GalNAc-MUC15: with O-(N-acetylamino)galactosyl-L-serine
  GalNAc-MUC16: with O-(N-acetylamino)galactosyl-L-serine
  GalNAc-MUC17: with O-(N-acetylamino)galactosyl-L-serine
  Tn antigen (MUC19): with O-(N-acetylamino)galactosyl-L-serine
  GalNAc-MUC2: with O-(N-acetylamino)galactosyl-L-serine
  GalNAc-MUC20: with O-(N-acetylamino)galactosyl-L-serine
  GalNAc-MUC21: with O-(N-acetylamino)galactosyl-L-serine
  GalNAc-MUC3A: with O-(N-acetylamino)galactosyl-L-serine
  Tn antigen (MUC3B): with O-(N-acetylamino)galactosyl-L-serine
  GalNAc-MUC4: with O-(N-acetylamino)galactosyl-L-serine
  GalNAc-MUC5AC: with O-(N-acetylamino)galactosyl-L-serine
  Tn antigen (MUC5B): with O-(N-acetylamino)galactosyl-L-serine
  Tn antigen (MUC6): with O-(N-acetylamino)galactosyl-L-serine
  GalNAc-MUC7: with O-(N-acetylamino)galactosyl-L-serine
  GalNAc-MUCL1: with O-(N-acetylamino)galactosyl-L-serine
  CLEC10A:Tn antigens = complex of CLEC10A, Tn antigens
PMID: 23507963, 15802303, 20304916, 8598452

Genes (29): CLEC10A, CLEC4A, CLEC4C, CLEC4D, CLEC4E, CLEC6A, FCER1G, FYN, LYN, MUC1, MUC12, MUC13, MUC15, MUC16, MUC17, MUC19, MUC2, MUC20, MUC21, MUC3A, MUC3B, MUC4, MUC5AC, MUC5B, MUC6, MUC7, MUCL1, PLCG2, SYK
Human immunodeficiency virus type 1 BH10 genes: env
Human immunodeficiency virus type 1 (BRU ISOLATE) genes: env
HIV-1 M:B_ARV2/SF2 genes: env
HIV-1 M:B_HXB2R genes: env
Human immunodeficiency virus type 1 (RF/HAT ISOLATE) genes: env
Human immunodeficiency virus type 1 (ZAIRE 6 ISOLATE) genes: env
Human immunodeficiency virus type 1 (ELI ISOLATE) genes: env
Human immunodeficiency virus type 1 (BH8 ISOLATE) genes: env
Human immunodeficiency virus type 1 (MAL ISOLATE) genes: env
Human immunodeficiency virus type 1 (HXB3 ISOLATE) genes: env
HIV-1 M:B_MN genes: env
Human immunodeficiency virus type 1 (SC ISOLATE) genes: env
Human immunodeficiency virus type 1 (CDC-451 ISOLATE) genes: env
Human immunodeficiency virus type 1 (WMJ2 ISOLATE) genes: env
Human immunodeficiency virus type 1 (ZAIRE HZ321 ISOLATE) genes: env
Human immunodeficiency virus type 1 (Z-84 ISOLATE) genes: env
Human immunodeficiency virus type 1 (Z2/CDC-Z34 ISOLATE) genes: env
Human immunodeficiency virus type 1 (BRAIN ISOLATE) genes: env
Human immunodeficiency virus type 1 (JH3 ISOLATE) genes: env
Human immunodeficiency virus type 1 (NEW YORK-5 ISOLATE) genes: env
Human immunodeficiency virus type 1 (ZAIRE 3 ISOLATE) genes: env
Human immunodeficiency virus type 1 (NDK ISOLATE) genes: env
Human immunodeficiency virus type 1 (SF33 ISOLATE) genes: env
Human immunodeficiency virus type 1 (SF162 ISOLATE) genes: env
Human immunodeficiency virus type 1 (MFA ISOLATE) genes: env
Human immunodeficiency virus type 1 (JRCSF ISOLATE) genes: env
Human immunodeficiency virus type 1 (OYI ISOLATE) genes: env
Human immunodeficiency virus type 1 (KB-1 isolate) genes: env
Human immunodeficiency virus type 1 (WMJ1 isolate) genes: env
Human immunodeficiency virus type 1 (isolate YU2) genes: env
Human immunodeficiency virus type 1 lw12.3 isolate genes: env
Hepatitis C virus JFH-1 genes: Unknown